Pathway figure: Biosynthetic pathway leading to hydrogen sulfide production
Paper: Effects of hydrogen sulfide on mitochondrial function and cellular bioenergetics. Bindu D. Paul, et al. Redox Biol. 2021 Jan;38:101772. PMC7606857, Fig. 1

Caption: Biosynthetic pathway leading to hydrogen sulfide production. Shown is the transsulfuration pathway, which involves transfer of sulfur from homocysteine to cysteine. Homocysteine is derived from dietary methionine in mammals by the action of methionine-adenosyltransferase (MAT) and methyltransferase (MT) and S-adenosylhomocysteine hydrolase (SAHH). Homocysteine condenses with serine in a condensation reaction catalyzed by cystathionine β-synthase (CBS) to produce cystathionine and water. Cystathionine is acted on by cystathionine γ-lyase (CSE) to generate cysteine. Cysteine is used as a substrate by CSE to generate H2S. CBS prefers a combination of cysteine and homocysteine to produce H2S and cystathionine. Cysteine is utilized by cysteine amino transferase (CAT) to produce 3-mercaptopyruvate, which is the substrate for 3-mercaptopyruvate sulfur transferase (3-MST) to produce hydrogen sulfide (H2S). Homocysteine can also be utilized as a substrate by CSE and CBS to generate H2S.
